Olfactory receptors-F10
Signalling relations curated in SPIKE. Organism: Homo sapiens.
Mass Import

Family with members: OR10AG1, OR10A3, OR10J5, OR10G7, OR10A5, OR10K2, OR10K1, OR10Q1, OR10J3, OR10H1, OR10G9, OR10S1, OR10H2, OR10W1, OR10H5, OR10G8, OR10P1, OR10J1, OR10A6, OR10T2, OR10H4, OR10X1, OR10V1, OR10Z1, OR10AD1, OR10A7, OR10A4, OR10G2, OR10G4, OR10G3, OR10H3, OR10C1, OR10A2, OR10R2